aminopotentidine
Gallus gallus, Comparative Toxicogenomics Database, MeSH C103275

Interactions in context:
- aminopotentidine inhibits the reaction [[Histamine binds to and results in increased activity of HRH2 protein] which results in increased abundance of Cyclic AMP] (PMID 12065605)
